# (GlcNAc)3 (Man)3 (Asn)1
KEGG glycan G00014

## Properties
Mass: 1096 (Asn)
Composition: (GlcNAc)3 (Man)3 (Asn)1

## Reactions
G00013 + 2 H2O <=> G00014 + 2 alpha-D-Mannose (R05984, EC 3.2.1.114)
UDP-N-acetyl-D-glucosamine + G00014 <=> UDP + G00015 (R05985, EC 2.4.1.143)

## Pathways
N-Glycan biosynthesis (map00510)
Various types of N-glycan biosynthesis (map00513)
Metabolic pathways (map01100)

## Modules
N-glycan biosynthesis, complex type (M00075)

## Orthologs
alpha-1,6-mannosyl-glycoprotein beta-1,2-N-acetylglucosaminyltransferase [EC:2.4.1.143] (K00736)
alpha-mannosidase II [EC:3.2.1.114] (K01231)

## Cross-references
CCSD:  1146 6995 7017 7515 7516 7518 11441 12421 16546 29583 30026
31283 35725 38415 38484 43550 43559 46714
GlycomeDB: 1865
JCGGDB: JCGG-STR009312
